Grem1 (MGI:MGI:1344337)
Organism: Mus musculus
Type: Gene Ontology causal activity model

Annotated activities:
- Grem1 acts causally upstream of or within angiogenesis [direct assay: PMID 18505784]
- Grem1 acts causally upstream of or within positive regulation of branching involved in ureteric bud morphogenesis [genetic interaction: PMID 17522159]
- Grem1 acts causally upstream of or within positive regulation of non-canonical NF-kappaB signal transduction [direct assay: PMID 18505784]
- Grem1 acts causally upstream of or within negative regulation of BMP signaling pathway [mutant phenotype: PMID 17522159]
- Grem1 acts causally upstream of or within proximal/distal pattern formation (occurs in limb) [mutant phenotype: PMID 12808456]
- Grem1 acts causally upstream of or within cell-cell signaling (occurs in metanephros) [mutant phenotype: PMID 15201225]
- Grem1 acts causally upstream of or within embryonic limb morphogenesis [mutant phenotype: PMID 12808456]
- Grem1 acts causally upstream of or within animal organ morphogenesis [mutant phenotype: PMID 15198975]
- Grem1 acts causally upstream of or within cell-cell signaling (occurs in limb) [mutant phenotype: PMID 15201225]